Automatic matches of the figure's words to Homo sapiens gene names (unchecked): TLR4, CD14, MYD88

Caption: Molecular mechanism of Fetuin-A involved in the pathogenesis of diabetic associated fatty liver disorders via suppression of insulin signaling resulting in insulin resistance. FetA, a glycoprotein produced by the liver, could provide the elusive link between FFAs and the TLR4 pathway. FFAs binds to FetA, which then binds TLR4. TLR4 signaling leads to the activation of the transcription factors, nuclear factor-κB (NF-κB) and AP-1, which can then upregulate the transcription of inflammatory genes, resulting in the production of inflammatory cytokines that can lead to insulin resistance. NF-κB, nuclear factor-κB; MyD88, myeloid differentiation factor 88; LPS, lipopolysaccharide; TLR4, toll-like receptor; AP-1, activator protein 1; IKK, IκB kinase; TIR-domain-containing adapter-inducing interferon-β; MD2, myeloid differentiation protein-2; IκB, inhibitor of Κb; JNK, Jun N-terminal kinases.
Paper: Molecular and Pathological Events Involved in the Pathogenesis of Diabetes-Associated Nonalcoholic Fatty Liver Disease. Onkar Bedi, et al. J Clin Exp Hepatol. 2019 Sep-Oct;9(5):607-618. PMC6823706, F2
Pathway figure: Molecular mechanism of Fetuin-A involved in the pathogenesis of diabetic associated fatty liver disorders via suppression of insulin signaling resulting in insulin resistance
